Rangrf (MGI:MGI:1889073)
Organism: Mus musculus
Type: Gene Ontology causal activity model

Annotated activities:
- Rangrf has guanyl-nucleotide exchange factor activity [PMID 10811801]
- Rangrf acts causally upstream of or within nucleocytoplasmic transport [PMID 10811801]
- Rangrf has small GTPase binding [PMID 10811801]
Other statements:
- Rangrf (located in nucleoplasm) [PMID 10811801]